Lypla1: innate immunity interactions
Curated in InnateDB. Organism: Mus musculus.

Eed interacts with Lypla1 (physical association). coimmunoprecipitation, stem cell, embryo, PMID 24457600; affinity chromatography technology, PMID 24457600